LGALS3: pathway-derived functional interactions
Reactome functional interaction network. Organism: Homo sapiens.

LGALS3 is acted on by [expression control] GATA1.
LGALS3 is functionally linked, without direction, to [same complex, shared input] SUFU.